Organism: Niallia circulans (Bacillus circulans)

Sub-pathway: L-serine from 3-phospho-D-glycerate
Step 2 of 3: Phosphoserine aminotransferase, gene serC, UniProt Q59196, EC 2.6.1.52
  O-phospho-L-serine + 2-oxoglutarate = 3-phosphooxypyruvate + L-glutamate [RHEA:14329] PMID:8695645
  4-(phosphooxy)-L-threonine + 2-oxoglutarate = (R)-3-hydroxy-2-oxo-4-phosphooxybutanoate + L-glutamate [RHEA:16573] PMID:8695645
  Cofactors: pyridoxal 5'-phosphate
  Location: Cytoplasm

Pathway: L-serine biosynthesis (amino-acid biosynthesis) in Niallia circulans (Bacillus circulans).
